Receptor: GRIN2D
Organism: Homo sapiens
Protein name: Glutamate receptor ionotropic, NMDA 2D

Ligands in cell-cell communication lists:
- IL16 (Pro-interleukin-16): listed by Baccin 2019 (via LIANA), CellPhoneDB (via LIANA), CellTalkDB, Cellinker (via LIANA), EMBRACE (via LIANA), LIANA consensus, LRdb, NicheNet v1, NicheNet v2, OmniPath ligrecextra, Qiao 2014, Ramilowski 2015, connectomeDB2020, iTALK; secreted ligand; literature supported; predicted; cytokine; PMID 26198319, 32196115, 32103204, 10479680
- HRAS (GTPase HRas): listed by CellTalkDB, EMBRACE (via LIANA), LRdb, OmniPath ligrecextra, Ramilowski 2015, iTALK; literature supported; PMID 26198319, 32196115, 10862698
- HSPA1A (Heat shock 70 kDa protein 1A): listed by CellTalkDB, LIANA consensus, LRdb, OmniPath ligrecextra, iTALK; PMID 32196115, 10862698
- D-Serine: listed by MEBOCOST, MetaLinksDB; metabolite receptor; metabolite activation; metabolite inhibition; score 870
- Glycine: listed by MEBOCOST, MetaLinksDB; metabolite receptor; metabolite activation
- L-Aspartic acid: listed by MEBOCOST, MetaLinksDB; metabolite receptor; metabolite activation; score 957
- L-Glutamic acid: listed by MEBOCOST, MetaLinksDB; metabolite receptor; metabolite activation; score 983
- CDH2 (Cadherin-2): listed by NicheNet v1; predicted
- Calcium: listed by MetaLinksDB; metabolite activation; score 910
- Glu (made or released through GLS+SLC17A6+SLC17A7+SLC17A8): listed by NeuronChatDB; Neurotransmitter
- Meperidine: listed by MetaLinksDB; metabolite inhibition; score 800
- Orphenadrine: listed by MetaLinksDB; metabolite inhibition; score 800